A lipid-related gene of Homo sapiens (LIPID MAPS Proteome Database).

Summary: The protein encoded by this gene is a scavenger receptor that is expressed in endothelial cells. It regulates the uptake of chemically modified low density lipoproteins, including acetylated low density lipoprotein (Ac-LDL), and it may be involved in atherogenesis. This gene is regulated by the transcription factors ZNF444/EZF-2 and SP1. Alternative splicing results in multiple transcript variants. [provided by RefSeq, Apr 2013]
Function: Mediates the binding and degradation of acetylated low density lipoprotein (Ac-LDL). Mediates heterophilic interactions, suggesting a function as adhesion protein. Plays a role in the regulation of neurite-like outgrowth (By similarity).
Similarity: Contains 6 EGF-like domains. {ECO
Subcellular Location: Membrane ; Single-pass type I membrane protein .
Subunit: Heterophilic interaction with SREC2 via its extracellular domain. The heterophilic interaction is suppressed by the presence of ligand such as Ac-LDL. Interacts with AVIL (By similarity).
Tissue Specificity: Endothelial cells.
Reactome pathways: Binding and Uptake of Ligands by Scavenger Receptors; Scavenging by Class F Receptors
GO function: low-density lipoprotein particle binding (IDA); scavenger receptor activity (IDA); transmembrane signaling receptor activity (TAS)
GO process: cell adhesion (IEA); cholesterol catabolic process (IC); dendrite development (IEA); neuron remodeling (ISS); positive regulation of axon regeneration (ISS); positive regulation of neuron projection development (ISS); receptor-mediated endocytosis (TAS); signal transduction (TAS)
GO component: endocytic vesicle membrane (TAS); integral component of membrane (IDA); plasma membrane (TAS)
Domains: EGF-like, conserved site; EGF-like, laminin; Epidermal growth factor-like domain; Insulin-like growth factor binding protein, N-terminal

Name of this entry: SCARF1, scavenger receptor class F, member 1 (Homo sapiens).